Reaction: beta-D-glucose (MNXM1364060) + a non glucosylated D-glucose acceptor (MNXM96067) = Beta-D-glucosides (MNXM729760) + H2O (WATER)
Not balanced or not checked.
Compounds:
- beta-D-glucose (MNXM1364060; chebi:15903), C6H12O6, charge 0, SMILES OC[C@H]1O[C@@H](O)[C@H](O)[C@@H](O)[C@@H]1O
- a non glucosylated D-glucose acceptor (MNXM96067; metacycM:Non-Glucosylated-Glucose-Acceptors), H4O*, charge 0, SMILES [H]O[*]([H])([H])[H]
- Beta-D-glucosides (MNXM729760; seedM:cpd22453), C6H11O6*, charge 0, SMILES [*]O[C@@H]1O[C@H](CO)[C@@H](O)[C@H](O)[C@H]1O
- H2O (WATER; mnx:WATER), H2O, charge 0, SMILES [H]O[H]

The same reaction in each source database:
- ModelSEED: H2O + Beta-D-glucosides = beta-D-Glucose + Non-Glucosylated-Glucose-Acceptors

Names: amygdalase; 3.2.1.21-RXN.c; Amygdalase; Cellobiase; Gentobiase; amygdalinase; arbutinase; aryl-beta-glucosidase; beta-1,6-glucosidase; beta-D-glucosidase; beta-D-glucoside glucohydrolase; beta-glucosidase; beta-glucoside glucohydrolase; elaterase; emulsin; gentiobiase; linamarase; p-nitrophenyl beta-glucosidase; primeverosidase; salicilinase; 3.2.1.21-RXN.e; 3.2.1.21-RXN.p; 3.2.1.21-RXN.r
EC numbers: 3.2.1.21 (beta-glucosidase)
Source identifiers: ModelSEED rxn17947, ModelSEED rxn17948, ModelSEED rxn17949, ModelSEED rxn27555
MetaNetX MNXR174347
